Drug: Botensilimab (USAN/INN)
KEGG drug D12448

Properties
* Formula: C6420H9930N1714O2004S42
* Exact mass: 144445.6073
* Mol weight: 144534.63
* Type: Peptide Monoclonal antibody
* Sequence: (Heavy chain) EVQLVESGGG LVKPGGSLRL SCAASGFTFS SYSMNWVRQA PGKGLEWVSS ISSSSSYIYY AESVKGRFTI SRDNAKNSLY LQMNSLRAED TAVYYCARVG LFGPFDIWGQ GTLVTVSSAS TKGPSVFPLA PSSKSTSGGT AALGCLVKDY FPEPVTVSWN SGALTSGVHT FPAVLQSSGL YSLSSVVTVP SSSLGTQTYI CNVNHKPSNT KVDKRVEPKS CDKTHTCPPC PAPELLGGPD VFLFPPKPKD TLMISRTPEV TCVVVDVSHE DPEVKFNWYV DGVEVHNAKT KPREEQYNST YRVVSVLTVL HQDWLNGKEY KCKVSNKALP LPEEKTISKA KGQPREPQVY TLPPSREEMT KNQVSLTCLV KGFYPSDIAV EWESNGQPEN NYKTTPPVLD SDGSFFLYSK LTVDKSRWQQ GNVFSCSVMH EALHNHYTQK SLSLSPG (Light chain) EIVLTQSPGT LSLSPGERAT LSCRASQSVS RYLGWYQQKP GQAPRLLIYG ASTRATGIPD RFSGSGSGTD FTLTITRLEP EDFAVYYCQQ YGSSPWTFGQ GTKVEIKRTV AAPSVFIFPP SDEQLKSGTA SVVCLLNNFY PREAKVQWKV DNALQSGNSQ ESVTEQDSKD STYSLSSTLT LSKADYEKHK VYACEVTHQG LSSPVTKSFN RGEC (Disulfide bridge: H22-H96, H145-H201, H221-L214, H227-H'227, H230-H'230, H262-H322, H368-H426, H'22-H'96, H'145-H'201, H'221-L'214, H'262-H'322, H'368-H'426, L23-L88, L134-L194, L'23-L'88, L'134-L'194)

Efficacy
* Antineoplastic, Immune checkpoint inhibitor, Anti-CTLA4 antibody

Targets
* CTLA4 (CD152)

Pathways of the targets
* Cell adhesion molecule (CAM) interaction (hsa04514)
* T cell receptor signaling pathway (hsa04660)

Class
* Antineoplastic
* DG02938  Immune checkpoint inhibitor

Classification
* Drug groups > Antineoplastic > DG02938  Immune checkpoint inhibitor
* Target-based classification of drugs > Cell surface molecules and ligands > Other cell surface molecules > Immune checkpoints > CTLA4 (CD152)

Cross-references
* CAS: 2408310-37-0
* PubChem: 497620861
* » Japanese version   » Back
